Synthesis of 12
(±)-(1S,2R,5S)-5-Amino-2-fluorocyclohex-3-ene Carboxylic Acid. A Potent GABA Aminotransferase Inactivator that Irreversibly Inhibits through an Elimination-Aromatization Pathway. Zhiyong Wang, et al. Biochemistry. ;45(48):14513-14522. PMC2570588, S1
